MNXR121373: reaction in the MetaNetX namespace

Reaction: UDP-N-acetyl-alpha-D-galactosamine (MNXM1100890) + Glc-GalNAc-P-Gro-P-ManNAc-GlcNAc-PP-undecaprenol (MNXM164799) = UMP (MNXM1104823) + GalNAc-P-Glc-GalNAc-P-Gro-P-ManNAc-GlcNAc-PP-undecaprenol (MNXM164784) + H(+) (MNXM1)
Mass and charge balanced.
Compounds:
- UDP-N-acetyl-alpha-D-galactosamine (MNXM1100890; chebi:67138), C17H25N3O17P2, charge -2, SMILES CC(=O)N[C@H]1[C@@H](OP(=O)([O-])OP(=O)([O-])OC[C@H]2O[C@@H](N3C=CC(=O)NC3=O)[C@H](O)[C@@H]2O)O[C@H](CO)[C@H](O)[C@@H]1O
- Glc-GalNAc-P-Gro-P-ManNAc-GlcNAc-PP-undecaprenol (MNXM164799; metacycM:CPD-19341), C88H145N3O35P4, charge -4, SMILES CC(=O)N[C@@H]1[C@H](OC2[C@@H](CO)O[C@H](OP(=O)([O-])OP(=O)([O-])OC/C=C(/C)CC/C=C(/C)CC/C=C(/C)CC/C=C(/C)CC/C=C(/C)CC/C=C(/C)CC/C=C(/C)CC/C=C(/C)CC/C=C(\C)CC/C=C(\C)CCC=C(C)C)[C@H](NC(C)=O)[C@H]2O)O[C@H](CO)[C@@H](OP(=O)([O-])OC[C@H](O)COP(=O)([O-])O[C@@H]2O[C@H](CO)[C@H](O)[C@H](O[C@@H]3O[C@H](CO)[C@@H](O)[C@H](O)[C@H]3O)[C@H]2NC(C)=O)[C@@H]1O
- UMP (MNXM1104823; chebi:57865), C9H11N2O9P, charge -2, SMILES O=C1C=CN([C@@H]2O[C@H](COP(=O)([O-])[O-])[C@@H](O)[C@H]2O)C(=O)N1
- GalNAc-P-Glc-GalNAc-P-Gro-P-ManNAc-GlcNAc-PP-undecaprenol (MNXM164784; metacycM:CPD-19342), C96H158N4O43P5, charge -5, SMILES CC(=O)N[C@@H]1[C@H](OC2[C@@H](CO)O[C@H](OP(=O)([O-])OP(=O)([O-])OC/C=C(/C)CC/C=C(/C)CC/C=C(/C)CC/C=C(/C)CC/C=C(/C)CC/C=C(/C)CC/C=C(/C)CC/C=C(/C)CC/C=C(\C)CC/C=C(\C)CCC=C(C)C)[C@H](NC(C)=O)[C@H]2O)O[C@H](CO)[C@@H](OP(=O)([O-])OC[C@H](O)COP(=O)([O-])O[C@@H]2O[C@H](CO)[C@H](O)[C@H](O[C@@H]3O[C@H](COP(=O)([O-])O[C@@H]4O[C@H](CO)[C@H](O)[C@H](O)[C@H]4NC(C)=O)[C@@H](O)[C@H](O)[C@H]3O)[C@H]2NC(C)=O)[C@@H]1O
- H(+) (MNXM1; mnx:PROTON), H, charge 1, SMILES [H+]
EC numbers: 2.4.1

The same reaction in each source database:
- MetaCyc RXN-18059: UDP-N-acetyl-alpha-D-galactosamine + Glc-GalNAc-P-Gro-P-ManNAc-GlcNAc-PP-undecaprenol => GalNAc-P-Glc-GalNAc-P-Gro-P-ManNAc-GlcNAc-PP-undecaprenol + UMP + H+
- ModelSEED rxn41201: Glc-GalNAc-P-Gro-P-ManNAc-GlcNAc-PP-undecaprenol + UDP-GalNAc = H+ + UMP + (1-O-phosphoryl-N-acetyl-beta-D-galactosaminyl)-(1->6)-beta-D-glucosyl-(1->3)-(1-O-phosphoryl-N-acetyl-beta-D-galactosaminyl)-sn-glycerophospho-4-O-N-acetyl-beta-D-mannosaminyl-(1->4)-N-acetyl-alpha-D-glucosaminyl-diphospho-ditrans,octacis-undecaprenol
